Aminoacetone (cpd01298) in ModelSEED biochemistry

formula C3H8NO, charge 1, mass 74.0; SMILES CC(=O)C[NH3+]; InChIKey BCDGQXUMWHRQCB-UHFFFAOYSA-O

Synonyms: 1-Amino-2-propanone; 2-oxopropan-1-aminium; ammonioacetone cation; ammonioacetone(1+)

KEGG C01888; MetaCyc AMINO-ACETONE; ChEBI 58320; BiGG aact

Formed in:
- H+ + L-2-Amino-acetoacetate => CO2 + Aminoacetone (rxn02666)
- NAD + 1-Aminopropan-2-ol <=> NADH + H+ + Aminoacetone (rxn02667, EC 1.1.1.75)
- NAD + 1-Aminopropan-2-ol <=> NADH + H+ + Aminoacetone (rxn19164, EC 1.1.1.75)
- Aminoacetone [inside] <=> Aminoacetone [outside] (rxn32908)
- NADP + L-Allothreonine <=> NADPH + CO2 + Aminoacetone (rxn43923, EC 1.1.1.381)
- NAD + L-Threonine <=> NADH + CO2 + Aminoacetone (rxn45276, EC 1.1.1.103)
Consumed in:
- H2O + O2 + Aminoacetone => NH3 + H2O2 + 2-Oxopropanal (rxn01833, EC 1.4.3.21, 1.4.3.4)